Pathway figure: Altered BMP2/4 Signaling in Stem Cells and Their Niche: Different Cancers but Similar Mechanisms, the Example of Myeloid Leukemia and Breast Cancer
Paper: Altered BMP2/4 Signaling in Stem Cells and Their Niche: Different Cancers but Similar Mechanisms, the Example of Myeloid Leukemia and Breast Cancer. Boris Guyot, et al. Front Cell Dev Biol. 2021;9:787989. PMC8762220, F2
Possible Homo sapiens genes, matched automatically to the figure's text: STOM, BMP4, BMPR1B, JAK2, TWIST1, MSC
Possible Mus musculus genes, matched automatically to the figure's text: Stom, Bmp4, Bmpr1b, Jak2, Twist1, Msc, Bmp2

Caption: Alterations of the BMP pathway upon treatment of CML cancer stem cells. (1) Setting of a BMP4 autocrine loop in CSCs that controls Twist1 expression to promote resistance of CML CSCs to tyrosine kinase inhibitors (TKIs) and retained high production of BMP4 by bone marrow mesenchymal stromal cells of resistant patients. (2) At patients remission under TKI treatment, CSCs showed a co-enrichment in BMP and Jak2-signaling, quiescence and SC signatures, as identified by single cell RNA-Seq analysis of TKI-persisting cells. In persisting CSCs, BMPR1b-cells displayed co-activated Smad1/5/8 and Stat3 pathways that are targeted by blocking BMPR1B/Jak2 signal using, for example, a specific BMPR1b inhibitor (E6201) or Jak2 (AG490) inhibitor. The TKI-induced quiescence of residual CSCs relies on a BMP4 signal delivered by surrounding mesenchymal cells and inhibited by the BMPR1B inhibitor (E6201). Dual targeting of BMP and Jak2 efficiently reverses TKI-dependent induction of quiescence and allowed re-entry into a differentiation process of the BMPR1b+ CSC sub-fraction that was adherent to the stroma.
